a 5'-end (N(2),N(2),N(7)-trimethyl 5'-triphosphoguanosine)-(ribonucleoside) in mRNA (cpd43137) in ModelSEED biochemistry

Formed in:
- S-Adenosyl-L-methionine + a 5'-end (N(2),N(7)-dimethyl 5'-triphosphoguanosine)-ribonucleoside in mRNA <=> S-Adenosyl-homocysteine + H+ + a 5'-end (N(2),N(2),N(7)-trimethyl 5'-triphosphoguanosine)-(ribonucleoside) in mRNA (rxn56360)
Consumed in:
- H2O + a 5'-end (N(2),N(2),N(7)-trimethyl 5'-triphosphoguanosine)-(ribonucleoside) in mRNA <=> 2 H+ + (N(2),N(2),N(7))-trimethyl-GMP + a 5'-end diphospho-ribonucleoside in mRNA (rxn55852)
- H2O + a 5'-end (N(2),N(2),N(7)-trimethyl 5'-triphosphoguanosine)-(ribonucleoside) in mRNA <=> 2 H+ + N(2),N(2),N(7)-trimethyl-GDP + a 5'-end phospho-ribonucleoside in mRNA (rxn56358)